Adult cerebellum
Organism: Homo sapiens
Source: UniProt tissue, tissue

Members (4):
RSPH14, SLC35F3, STX1A, ZFPM1